Pathway figure: Gene expression microarray public dataset reanalysis in chronic obstructive pulmonary disease
Paper: Gene expression microarray public dataset reanalysis in chronic obstructive pulmonary disease. Lavida R. K. Rogers, et al. PLoS One. 2019;14(11):e0224750. PMC6857915, Fig 6
Text mining of the figure suggests these Homo sapiens genes: NLK, ZNRF3, NOTUM, CER1, CTNNB1, APC, SMAD4, BAMBI, SOST, SIAH1, SKP1, CUL1, RHOA, INVS, RYK, ZNF3

Caption: Yellow-colored genes are up-regulated and blue-colored genes are down-regulated in COPD samples.
